himbacine
organism not stated, Comparative Toxicogenomics Database, MeSH C048172

Interactions in context:
- himbacine binds to and results in decreased activity of CHRM2 protein (PMID 17180451)
- himbacine binds to and results in decreased activity of CHRM4 protein (PMID 8744975)
